# STUB1
Type: protein
Organism: Homo sapiens
Identifier: Q9UNE7
Protein name: E3 ubiquitin-protein ligase CHIP

Targets:
1. STUB1 up-regulates the activity of PRKN by binding. PMID 12150907
2. STUB1 destabilizes CD274 by destabilization. PMID 28813410
3. STUB1 destabilizes ATCAY by polyubiquitination. PMID 16275660
4. STUB1 destabilizes CFTR by polyubiquitination. PMID 11146634
5. STUB1 destabilizes CIP2A by polyubiquitination. PMID 24293411
6. STUB1 destabilizes ERBB2 by polyubiquitination. PMID 12239347
7. STUB1 destabilizes HSPA8 by polyubiquitination. PMID 11676916
8. STUB1 destabilizes IRS4 by polyubiquitination. PMID 30026872
9. STUB1 destabilizes NRK by polyubiquitination. PMID 32162334
10. STUB1 destabilizes PSMD4 by polyubiquitination. PMID 19240029
11. STUB1 destabilizes S100A2 by polyubiquitination. PMID 23344957
12. STUB1 destabilizes S100P by polyubiquitination. PMID 23344957
13. STUB1 destabilizes SMAD1 by polyubiquitination. PMID 14701756
14. STUB1 destabilizes SMAD4 by polyubiquitination. PMID 14701756
15. STUB1 destabilizes SMG5 by polyubiquitination. PMID 16809764
16. STUB1 up-regulates the activity of CARD11 by ubiquitination. PMID 23322406
17. STUB1 up-regulates the activity of INO80 by ubiquitination. PMID 33658435
18. STUB1 destabilizes AR by ubiquitination. PMID 27007160
19. STUB1 destabilizes ATXN1 by ubiquitination. PMID 16831871
20. STUB1 destabilizes ATXN3 by ubiquitination. PMID 21625540
21. STUB1 down-regulates the quantity of BACE1 by ubiquitination. PMID 25773675
22. STUB1 destabilizes CBX4 by ubiquitination at Lys280, Lys178. PMID 32111827
23. STUB1 destabilizes CFLAR by ubiquitination. PMID 23256568
24. STUB1 destabilizes CFTR by ubiquitination. PMID 25879443
25. STUB1 down-regulates the quantity of CIB1 by ubiquitination. PMID 33082516
26. STUB1 destabilizes CTBP2 by ubiquitination. PMID 23410750
27. STUB1 destabilizes DDIAS by ubiquitination. PMID 28079882
28. STUB1 destabilizes EIF4E by ubiquitination. PMID 28852129
29. STUB1 destabilizes ERBB2 by ubiquitination. PMID 17239458
30. STUB1 destabilizes FMR1 by ubiquitination. PMID 25268320
31. STUB1 destabilizes GLYCTK by ubiquitination. PMID 40467571
32. STUB1 destabilizes HIF1A by ubiquitination. PMID 19940151
33. STUB1 destabilizes LRRK2 by ubiquitination. PMID 19536328
34. STUB1 destabilizes PLK1 by ubiquitination. PMID 27390342
35. STUB1 destabilizes POU5F1 by ubiquitination at Lys284. PMID 29511337
36. STUB1 destabilizes RUNX2 by ubiquitination. PMID 18541707
37. STUB1 down-regulates SMAD1 by ubiquitination. PMID 22298955, PMID 21454478, PMID 14701756
38. STUB1 destabilizes SMAD3 by ubiquitination. PMID 24613385
39. STUB1 down-regulates SMAD5 by ubiquitination. PMID 21454478, PMID 22298955
40. STUB1 destabilizes SNAI1 by ubiquitination. PMID 30927556
41. STUB1 destabilizes TAL1 by ubiquitination. PMID 17962192
42. STUB1 destabilizes TRAF6 by ubiquitination. PMID 24578159